Curated chemical-gene interactions, Comparative Toxicogenomics Database
Organism: Mesocricetus auratus

Effects on cell and tissue processes:
- [[Coconut Oil co-treated with Cholesterol, Dietary co-treated with Cholic Acid] results in decreased cholesterol homeostasis] which results in increased abundance of the compound, in Plasma (PMID 25381951)
- geraniol inhibits the reaction [[[Coconut Oil co-treated with Cholesterol, Dietary co-treated with Cholic Acid] results in decreased cholesterol homeostasis] which results in increased abundance of the compound], in Plasma (PMID 25381951)
- [Dietary Fats affects cholesterol metabolic process] which results in increased abundance of the compound, in Serum (PMID 37459939)
- [LDLR protein affects cholesterol metabolic process] which results in increased abundance of the compound, in Serum (PMID 37459939)
- LDLR protein affects the reaction [[Dietary Fats affects cholesterol metabolic process] which results in increased abundance of the compound], in Serum (PMID 37459939)
- [[Coconut Oil co-treated with Cholesterol, Dietary co-treated with Cholic Acid] results in increased positive regulation of lipoprotein metabolic process] which results in increased abundance of the compound, in Plasma (PMID 25218494)
- geraniol inhibits the reaction [[[Coconut Oil co-treated with Cholesterol, Dietary co-treated with Cholic Acid] results in increased positive regulation of lipoprotein metabolic process] which results in increased abundance of the compound], in Plasma (PMID 25218494)

Compound: Cholesterol, LDL (MeSH D008078)
